MNXR119019: methyltransferase cap2

Reaction: S-adenosyl-L-homocysteine + a 5'-(N7-methyl 5'-triphosphoguanosine)-(2'-O-methyl-ribonucleotide)-(2'-O-methyl-ribonucleotide)-[mRNA] + H(+) = S-adenosyl-L-methionine + a 5'-(N7-methyl 5'-triphosphoguanosine)-(2'-O-methyl-ribonucleotide)-ribonucleotide-[mRNA]
Mass and charge balanced.
Compounds:
- S-adenosyl-L-homocysteine (MNXM1102167; chebi:57856), C14H20N6O5S, charge 0, SMILES NC1=NC=NC2=C1N=CN2[C@@H]1O[C@H](CSCC[C@H]([NH3+])C(=O)[O-])[C@@H](O)[C@H]1O
- a 5'-(N7-methyl 5'-triphosphoguanosine)-(2'-O-methyl-ribonucleotide)-(2'-O-methyl-ribonucleotide)-[mRNA] (MNXM148716; metacycM:m7G5-pppRm-Rm-mRNAs), C23H33N5O26P5*3, charge -4, SMILES [*]OP(=O)([O-])O[C@H]1[C@@H](OC)[C@H]([*])O[C@@H]1COP(=O)([O-])O[C@H]1[C@@H](OC)[C@H]([*])O[C@@H]1COP(=O)([O-])OP(=O)([O-])OP(=O)([O-])OC[C@H]1O[C@@H](N2C=[N+](C)C3=C2N=C(N)NC3=O)[C@H](O)[C@@H]1O
- H(+) (MNXM1; mnx:PROTON), H, charge 1, SMILES [H+]
- S-adenosyl-L-methionine (MNXM1363767; chebi:59789), C15H23N6O5S, charge 1, SMILES C[S+](CC[C@H]([NH3+])C(=O)[O-])C[C@H]1O[C@@H](N2C=NC3=C2N=CN=C3N)[C@H](O)[C@@H]1O
- a 5'-(N7-methyl 5'-triphosphoguanosine)-(2'-O-methyl-ribonucleotide)-ribonucleotide-[mRNA] (MNXM741054; metacycM:m7G5-pppRm-R-mRNAs), C22H31N5O26P5*3, charge -4, SMILES [*]OP(=O)([O-])O[C@H]1[C@@H](O)[C@H]([*])O[C@@H]1COP(=O)([O-])O[C@H]1[C@@H](OC)[C@H]([*])O[C@@H]1COP(=O)([O-])OP(=O)([O-])OP(=O)([O-])OC[C@H]1O[C@@H](N2C=[N+](C)C3=C2N=C(N)NC3=O)[C@H](O)[C@@H]1O
EC numbers: 2.1.1.296 (methyltransferase cap2)

The same reaction in each source database:
- MetaCyc RXN-14928: S-adenosyl-L-methionine + a 5'-(N7-methyl 5'-triphosphoguanosine)-(2'-O-methyl-ribonucleotide)-ribonucleotide-[mRNA] => S-adenosyl-L-homocysteine + a 5'-(N7-methyl 5'-triphosphoguanosine)-(2'-O-methyl-ribonucleotide)-(2'-O-methyl-ribonucleotide)-[mRNA] + H+
